pirimicarb
Rhopalosiphum padi, Comparative Toxicogenomics Database, MeSH C011994

Interactions in context:
- ACE1 gene mutant form results in decreased susceptibility to pirimicarb (PMID 17546082)
